YML020W (SGD:S000004482)
GO-CAM causal activity model. Organism: Saccharomyces cerevisiae S288C.

Annotated activities:
- CVM2 has no recorded biological process [no data found: GO_REF:0000015]
- CVM2 has no recorded molecular function [no data found: GO_REF:0000015]
Other statements:
- CVM2 (located in nucleus-vacuole junction) [direct assay: PMID 40601406]
- CVM2 (located in vacuolar membrane) [direct assay: PMID 40601406]